Reactions and enzymes of one metabolic pathway
1. geranylgeranyl diphosphate = (+)-copalyl diphosphate
   enzyme: copalyl diphosphate synthase (EC 5.5.1.12); ent-copalyl diphosphate synthase (EC 5.5.1.13) [Arabidopsis thaliana GA1]; syn-copalyl-diphosphate synthase (EC 5.5.1.14)
   note: subsequently R05092; natural substrates
   ids: KEGG R02068,R06298,R06312; MetaCyc 5.5.1.13-RXN,RXN-4861,RXN-8528; BRENDA BR40507,BR44349,BS386478
2. ent-copalyl diphosphate = dolabradiene + diphosphate
   enzyme: dolabradiene synthase (EC 4.2.3.196)
   note: natural substrates
   ids: MetaCyc RXN-19635; BRENDA BR52593
3. dolabradiene + dioxygen + reduced [NADPH-hemoprotein reductase] = 15,16-epoxydolabrene + H2O + oxidized [NADPH-hemoprotein reductase]
   enzyme: dolabradiene monooxygenase (EC 1.14.14.159)
   note: natural substrates, generic, protein
   ids: MetaCyc RXN-19636
4. 15,16-epoxydolabrene + dioxygen + reduced [NADPH-hemoprotein reductase] = 3beta-hydroxy-15,16-epoxydolabrene + H2O + oxidized [NADPH-hemoprotein reductase]
   enzyme: dolabradiene monooxygenase (EC 1.14.14.159)
   note: natural substrates, generic, protein
   ids: MetaCyc RXN-19637
5. 3beta-hydroxy-15,16-epoxydolabrene + H2O = 3beta,15,16-trihydroxydolabrene
   enzyme:  (EC 3.3.2)
   note: natural substrates
   ids: MetaCyc RXN-19638
Gene names in square brackets are Swiss-Prot proteins with that EC number.

Pathway: dolabralexins biosynthesis (MetaCyc pathway; reactions matched in BKMS-react)